STX8 (syntaxin 8)
Signalling relations curated in SPIKE. Organism: Homo sapiens.

- Interacts with: NAPG (IP) [PMID 16189514]; CREB3 (IP) [PMID 16189514]; VTI1B (IP) [PMID 16189514]; NSF (IP) [PMID 20562859]; NAPA (IP) [PMID 16189514]